MNXR168864: reaction in the MetaNetX namespace

Reaction: reduced [NADPH--hemoprotein reductase] (MNXM1090405) + (24S)-hydroxycholesterol (MNXM1103818) + O2 (MNXM735438) = oxidized [NADPH--hemoprotein reductase] (MNXM1090406) + (24S,25R)-24,26-dihydroxycholesterol (MNXM35673) + H2O (WATER)
Not balanced or not checked.
Compounds:
- reduced [NADPH--hemoprotein reductase] (MNXM1090405; rheaG:11964)
- (24S)-hydroxycholesterol (MNXM1103818; chebi:34310), C27H46O2, charge 0, SMILES CC(C)[C@@H](O)CC[C@@H](C)[C@H]1CC[C@H]2[C@@H]3CC=C4C[C@@H](O)CC[C@]4(C)[C@H]3CC[C@]12C
- O2 (MNXM735438; chebi:15379), O2, charge 0, SMILES O=O
- oxidized [NADPH--hemoprotein reductase] (MNXM1090406; rheaG:11965)
- (24S,25R)-24,26-dihydroxycholesterol (MNXM35673; chebi:86165), C27H46O3, charge 0, SMILES C[C@H](CC[C@H](O)[C@@H](C)CO)[C@H]1CC[C@H]2[C@@H]3CC=C4C[C@@H](O)CC[C@]4(C)[C@H]3CC[C@]12C
- H2O (WATER; mnx:WATER), H2O, charge 0, SMILES [H]O[H]

The same reaction in each source database:
- Rhea 46388: (24S)-hydroxycholesterol + reduced [NADPH--hemoprotein reductase] + O2 = (24S,25R)-24,26-dihydroxycholesterol + oxidized [NADPH--hemoprotein reductase] + H2O + H(+)
